An Evidence-Based Narrative Review of Mechanisms of Resistance Exercise–Induced Human Skeletal Muscle Hypertrophy
An Evidence-Based Narrative Review of Mechanisms of Resistance Exercise–Induced Human Skeletal Muscle Hypertrophy. CHANGHYUN LIM, et al. Med Sci Sports Exerc. 2022 Sep;54(9):1546-1559. PMC9390238, F6

Schematic illustration of the mechanisms underpinning skeletal muscle hypertrophy response to RET. After mechanical stimuli, phospholipase Cγ1 colocalizes around FAK and catalyzes the conversion of Ptdlns(4,5)P2 to PA that activates the HIPPO pathway (YAP and TAZ). YAP and TAZ promote the mTOR signaling pathway via the suppression of PTEN, regulate SC activation, and mediate the expression of L-type amino acid transporter 1 (LAT1). Interaction between Filamin-C and Bag3 increases the activation of the HIPPO pathway. Translational capacity and efficacy via ribosome are essential determinants for muscle hypertrophy. Besides increased gene expression during RE, the UTR of mRNA is regulated and closely correlated with muscle growth. The AR content is associated with RET-induced hypertrophy, whereas RE-induced acute changes in serum testosterone show no association with muscle growth. In human trials, RE-induced increased CK and inflammation factors have no effects on muscle hypertrophy. However, RET reduces resting concentration of inflammation cytokines in aging and clinical illness. AR, androgen receptor; ECM, extracellular matrix; FAK, focal adhesion kinase; IκBα, NF-κB inhibitor alpha; IKK, IκB kinase; LAT1, L-type amino acid transporter 1; mTOR, mechanistic target of rapamycin; MuRF 1, muscle RING-finger protein 1; NF-κB, nuclear factor kappa light-chain enhancer of activated B; PGE2, prostaglandin E2; PTEN, phosphatase and tensin homolog; RE, resistance exercise; RET, resistance exercise training; SC, satellite cells; TAZ, transcriptional coactivator with PDZ-binding motif; UTR, untranslated region; YAP, Yes-associated protein 1.

Text mining of the figure suggests these Homo sapiens genes: AR, RET, BAG3, PTEN, MTOR
